# NrtR - Lactobacillaceae

Organism: Lactobacillaceae
Source: RegPrecise 3
Regulator type: Transcription factor
Genomes: Leuconostoc mesenteroides subsp. mesenteroides ATCC 8293 (1 genes); Lactobacillus plantarum WCFS1 (1 genes); Lactobacillus delbrueckii subsp. bulgaricus ATCC BAA-365 (1 genes); Lactobacillus casei ATCC 334 (2 genes); Lactobacillus fermentum IFO 3956 (2 genes); Lactobacillus helveticus DPC 4571 (2 genes); Lactobacillus reuteri JCM 1112 (2 genes); Lactobacillus rhamnosus GG (2 genes)
Most common sites: TAAAAGTAAAAAATACTTTTA, TAAAGGTAAAAAATACCTAAA, TTTAGGTAAGTTATACTTTTA, TTTAAGTAAAAAATACTTTTA, TTTAGGTATTTTTTACTTTAA, TAAAAGTAACTTAGACTTTTA

Regulated gene orthologs, most conserved first:
- pncA (Nicotinamidase (EC 3.5.1.19)): 6 of 8 genomes (LBUL_0279, LSEI_2767, LAF_1390, lhv_0929, LAR_0149, LGG_02764)
- pncB (Nicotinate phosphoribosyltransferase (EC 2.4.2.11)): 5 of 8 genomes (LSEI_2766, LAF_1391, lhv_0930, LAR_0148, LGG_02765)
- niaP (Niacin transporter NiaP): 2 of 8 genomes (LEUM_0911, lp_2514)

Biological process: NAD biosynthesis
Effector: Adenosine diphosphate ribose
Regulator family: NrtR
